Molecular inhibition of RAS signalling to target ageing and age-related health
Molecular inhibition of RAS signalling to target ageing and age-related health. Mihails Laskovs, et al. Dis Model Mech. 2022 Oct 1;15(10):dmm049627. PMC9510030, F3

Evolutionary conservation of the RAS/MAPK signalling pathway from yeast to mammals. The RAS/MAPK signalling pathway, which responds to extracellular cues such as growth factors and nutrients to control cell survival, proliferation and metabolism, is highly conserved from yeast to mammals. (A-D) In this summary schematic, showing yeast (A), Drosophila (B), C. elegans (C) and mouse (D), orthologous downstream signalling components are positioned in comparable locations within the pathway and colour coded. In multicellular organisms, signalling initiates with the binding of growth factors and/or nutrients to an RTK. Across species, association of the GEF SOS with RAS promotes GDP to GTP exchange on the RAS small GTPase, activating the signalling cascade. The key downstream effector of signalling is ERK, which enters the nucleus upon activation to regulate the activity of RAS-responsive transcription factors, including members of the ETS family. Aop, Anterior open; ELK1, ETS domain-containing protein ELK-1; Drk, Dreadlocks; Dsor1, Downstream of Raf; ERK, extracellular signal-regulated kinase; ETS, E-twenty-six; GEF, guanine nucleotide exchange factor; GDP, guanosine diphosphate; GRB2, growth factor receptor-bound protein 2; GTP, guanosine triphosphate; MAPK, mitogen-activated protein kinase; MEK, mitogen-activated protein kinase kinase; P, phosphorylation; PKA, protein kinase A; Pnt, Pointed; RAF, rapidly accelerated fibrosarcoma; RTK, receptor tyrosine kinase; SOS, son of sevenless.

Text mining of the figure suggests these Caenorhabditis elegans genes: ras-1, ras-2, sem-5, sos-1, let-60, lin-45, mek-2, mpk-1, lin-11, lin-31, ets-4
